Left side:
- L-histidyl-[protein]: GENERIC:9745; reactive part L-histidine residue (CHEBI:29979)
- UTP [UTP(4−)]: CHEBI:46398; formula C9H11N2O15P3, charge -4; SMILES O=c1ccn([C@@H]2O[C@H](COP(=O)([O-])OP(=O)([O-])OP(=O)([O-])[O-])[C@@H](O)[C@H]2O)c(=O)[nH]1
Right side:
- N(tele)-(5'-uridylyl)-L-histidyl-[protein]: GENERIC:20239; reactive part N(tele)-(uridylyl)-L-histidine residue (CHEBI:233474)
- diphosphate [diphosphate(3−)]: CHEBI:33019; formula HO7P2, charge -3; SMILES O=P([O-])([O-])OP(=O)([O-])O
Reaction SMILES (left to right): *N[C@@H](CC1=CNC=N1)C(*)=O.O=C1C=CN([C@@H]2O[C@H](COP(=O)([O-])OP(=O)([O-])OP(=O)([O-])[O-])[C@@H](O)[C@H]2O)C(=O)N1>>*N[C@@H](CC1=CN(P(=O)([O-])OC[C@H]2O[C@@H](N3C=CC(=O)NC3=O)[C@H](O)[C@@H]2O)C=N1)C(*)=O.O=P([O-])([O-])OP(=O)([O-])O
Status: approved, chemically balanced.

Enzymes curated in Swiss-Prot (254 proteins, 254 organisms):
- Escherichia coli (strain K12): selO, Protein nucleotidyltransferase SelO (P77649; physiological direction left-to-right; experimental; PMID:32966796, PMID:35532216)
- Salmonella typhimurium (strain LT2 / SGSC1412 / ATCC 700720): ydiU, Protein nucleotidyltransferase YdiU (Q8ZPS5; physiological direction left-to-right; experimental; PMID:32966796, PMID:35532216)
- Aeromonas hydrophila subsp. hydrophila (strain ATCC 7966 / DSM 30187 / BCRC 13018 / CCUG 14551 / JCM 1027 / KCTC 2358 / NCIMB 9240 / NCTC 8049): ydiU, Protein nucleotidyltransferase YdiU (A0KQK0; by sequence model)
- Aeromonas salmonicida (strain A449): ydiU, Protein nucleotidyltransferase YdiU (A4SHK8; by sequence model)
- Agrobacterium fabrum (strain C58 / ATCC 33970) (Agrobacterium tumefaciens (strain C58)): ydiU, Protein nucleotidyltransferase YdiU (Q8UGU0; by sequence model)
- Albidiferax ferrireducens (strain ATCC BAA-621 / DSM 15236 / T118) (Rhodoferax ferrireducens): ydiU, Protein nucleotidyltransferase YdiU (Q21VU1; by sequence model)
- Alcanivorax borkumensis (strain ATCC 700651 / DSM 11573 / NCIMB 13689 / SK2): ydiU, Protein nucleotidyltransferase YdiU (Q0VLS6; by sequence model)
- Aliivibrio fischeri (strain ATCC 700601 / ES114) (Vibrio fischeri): ydiU, Protein nucleotidyltransferase YdiU (Q5E3Y2; by sequence model)
- Aliivibrio fischeri (strain MJ11) (Vibrio fischeri): ydiU, Protein nucleotidyltransferase YdiU (B5FG68; by sequence model)
- Aliivibrio salmonicida (strain LFI1238) (Vibrio salmonicida (strain LFI1238)): ydiU, Protein nucleotidyltransferase YdiU (B6EIM5; by sequence model)
- Alkalilimnicola ehrlichii (strain ATCC BAA-1101 / DSM 17681 / MLHE-1): ydiU, Protein nucleotidyltransferase YdiU (Q0A9T9; by sequence model)
- Alkaliphilus metalliredigens (strain QYMF): ydiU, Protein nucleotidyltransferase YdiU (A6TPX1; by sequence model)
- Anoxybacillus flavithermus (strain DSM 21510 / WK1): ydiU, Protein nucleotidyltransferase YdiU (B7GIH1; by sequence model)
- Aromatoleum aromaticum (strain DSM 19018 / LMG 30748 / EbN1) (Azoarcus sp. (strain EbN1)): ydiU, Protein nucleotidyltransferase YdiU (Q5NYD9; by sequence model)
- Azoarcus olearius: ydiU, Protein nucleotidyltransferase YdiU (A1K5T6; by sequence model)
- Azotobacter vinelandii (strain DJ / ATCC BAA-1303): ydiU, Protein nucleotidyltransferase YdiU (C1DHP3; by sequence model)
- Bacillus anthracis: ydiU, Protein nucleotidyltransferase YdiU (Q81YI0; by sequence model)
- Bacillus anthracis (strain A0248): ydiU, Protein nucleotidyltransferase YdiU (C3P3V9; by sequence model)
- Bacillus anthracis (strain CDC 684 / NRRL 3495): ydiU, Protein nucleotidyltransferase YdiU (C3LAB5; by sequence model)
- Bacillus cereus (strain 03BB102): ydiU, Protein nucleotidyltransferase YdiU (C1EME8; by sequence model)
- Bacillus cereus (strain AH187): ydiU, Protein nucleotidyltransferase YdiU (B7HZ82; by sequence model)
- Bacillus cereus (strain AH820): ydiU, Protein nucleotidyltransferase YdiU (B7JH71; by sequence model)
- Bacillus cereus (strain ATCC 10987 / NRS 248): ydiU, Protein nucleotidyltransferase YdiU (Q733Y5; by sequence model)
- Bacillus cereus (strain ATCC 14579 / DSM 31 / CCUG 7414 / JCM 2152 / NBRC 15305 / NCIMB 9373 / NCTC 2599 / NRRL B-3711): ydiU, Protein nucleotidyltransferase YdiU (Q813A5; by sequence model)
- Bacillus cereus (strain B4264): ydiU, Protein nucleotidyltransferase YdiU (B7H8P4; by sequence model)
- Bacillus cereus (strain G9842): ydiU, Protein nucleotidyltransferase YdiU (B7IQN3; by sequence model)
- Bacillus cereus (strain Q1): ydiU, Protein nucleotidyltransferase YdiU (B9ITN8; by sequence model)
- Bacillus cereus (strain ZK / E33L): ydiU, Protein nucleotidyltransferase YdiU (Q637V9; by sequence model)
- Bacillus cytotoxicus (strain DSM 22905 / CIP 110041 / 391-98 / NVH 391-98): ydiU, Protein nucleotidyltransferase YdiU (A7GQQ6; by sequence model)
- Bacillus mycoides (strain KBAB4) (Bacillus weihenstephanensis): ydiU, Protein nucleotidyltransferase YdiU (A9VNN2; by sequence model)
- Bacillus thuringiensis (strain Al Hakam): ydiU, Protein nucleotidyltransferase YdiU (A0RGR8; by sequence model)
- Bacillus thuringiensis subsp. konkukian (strain 97-27): ydiU, Protein nucleotidyltransferase YdiU (Q6HFT0; by sequence model)
- Bordetella avium (strain 197N): ydiU, Protein nucleotidyltransferase YdiU (Q2KYJ8; by sequence model)
- Bordetella bronchiseptica (strain ATCC BAA-588 / NCTC 13252 / RB50) (Alcaligenes bronchisepticus): ydiU, Protein nucleotidyltransferase YdiU (Q7WKJ9; by sequence model)
- Bordetella parapertussis (strain 12822 / ATCC BAA-587 / NCTC 13253): ydiU, Protein nucleotidyltransferase YdiU (Q7W954; by sequence model)
- Bordetella pertussis (strain Tohama I / ATCC BAA-589 / NCTC 13251): ydiU, Protein nucleotidyltransferase YdiU (Q7VZ47; by sequence model)
- Bordetella petrii (strain ATCC BAA-461 / DSM 12804 / CCUG 43448 / CIP 107267 / Se-1111R): ydiU, Protein nucleotidyltransferase YdiU (A9IT50; by sequence model)
- Bradyrhizobium diazoefficiens (strain JCM 10833 / BCRC 13528 / IAM 13628 / NBRC 14792 / USDA 110): ydiU, Protein nucleotidyltransferase YdiU (Q89MQ0; by sequence model)
- Bradyrhizobium sp. (strain BTAi1 / ATCC BAA-1182): ydiU, Protein nucleotidyltransferase YdiU (A5EIE5; by sequence model)
- Bradyrhizobium sp. (strain ORS 278): ydiU, Protein nucleotidyltransferase YdiU (A4YTC3; by sequence model)
- Brevibacillus brevis (strain 47 / JCM 6285 / NBRC 100599): ydiU, Protein nucleotidyltransferase YdiU (C0ZD92; by sequence model)
- Burkholderia ambifaria (strain ATCC BAA-244 / DSM 16087 / CCUG 44356 / LMG 19182 / AMMD) (Burkholderia cepacia (strain AMMD)): ydiU, Protein nucleotidyltransferase YdiU (Q0BEH1; by sequence model)
- Burkholderia ambifaria (strain MC40-6): ydiU, Protein nucleotidyltransferase YdiU (B1YRN5; by sequence model)
- Burkholderia cenocepacia (strain ATCC BAA-245 / DSM 16553 / LMG 16656 / NCTC 13227 / J2315 / CF5610) (Burkholderia cepacia (strain J2315)): ydiU, Protein nucleotidyltransferase YdiU (B4EBK8; by sequence model)
- Burkholderia cenocepacia (strain HI2424): ydiU, Protein nucleotidyltransferase YdiU (A0K832; by sequence model)
- Burkholderia lata (strain ATCC 17760 / DSM 23089 / LMG 22485 / NCIMB 9086 / R18194 / 383): ydiU, Protein nucleotidyltransferase YdiU (Q39FG3; by sequence model)
- Burkholderia mallei (strain ATCC 23344): ydiU, Protein nucleotidyltransferase YdiU (Q62JM7; by sequence model)
- Burkholderia mallei (strain NCTC 10229): ydiU, Protein nucleotidyltransferase YdiU (A2SBI7; by sequence model)
- Burkholderia multivorans (strain ATCC 17616 / 249): ydiU, Protein nucleotidyltransferase YdiU (A9AJS7; by sequence model)
- Burkholderia orbicola (strain AU 1054): ydiU, Protein nucleotidyltransferase YdiU (Q1BH70; by sequence model)
- Burkholderia orbicola (strain MC0-3): ydiU, Protein nucleotidyltransferase YdiU (B1JTT5; by sequence model)
- Burkholderia pseudomallei (strain 1106a): ydiU, Protein nucleotidyltransferase YdiU (A3NW79; by sequence model)
- Burkholderia pseudomallei (strain 1710b): ydiU, Protein nucleotidyltransferase YdiU (Q3JRF1; by sequence model)
- Burkholderia pseudomallei (strain K96243): ydiU, Protein nucleotidyltransferase YdiU (Q63V22; by sequence model)
- Burkholderia thailandensis (strain ATCC 700388 / DSM 13276 / CCUG 48851 / CIP 106301 / E264): ydiU, Protein nucleotidyltransferase YdiU (Q2SWN8; by sequence model)
- Burkholderia vietnamiensis (strain G4 / LMG 22486) (Burkholderia cepacia (strain R1808)): ydiU, Protein nucleotidyltransferase YdiU (A4JEZ0; by sequence model)
- Cereibacter sphaeroides (strain ATCC 17023 / DSM 158 / JCM 6121 / CCUG 31486 / LMG 2827 / NBRC 12203 / NCIMB 8253 / ATH 2.4.1.) (Rhodobacter sphaeroides): ydiU, Protein nucleotidyltransferase YdiU (Q3J3V1; by sequence model)
- Cereibacter sphaeroides (strain ATCC 17025 / ATH 2.4.3) (Rhodobacter sphaeroides): ydiU, Protein nucleotidyltransferase YdiU (A4WTS8; by sequence model)
- Cereibacter sphaeroides (strain ATCC 17029 / ATH 2.4.9) (Rhodobacter sphaeroides): ydiU, Protein nucleotidyltransferase YdiU (A3PII0; by sequence model)
- Cereibacter sphaeroides (strain KD131 / KCTC 12085) (Rhodobacter sphaeroides): ydiU, Protein nucleotidyltransferase YdiU (B9KQ40; by sequence model)
- Chromobacterium violaceum (strain ATCC 12472 / DSM 30191 / JCM 1249 / CCUG 213 / NBRC 12614 / NCIMB 9131 / NCTC 9757 / MK): ydiU, Protein nucleotidyltransferase YdiU (Q7NX94; by sequence model)
- Chromohalobacter israelensis (strain ATCC BAA-138 / DSM 3043 / CIP 106854 / NCIMB 13768 / 1H11) (Chromohalobacter salexigens): ydiU, Protein nucleotidyltransferase YdiU (Q1QUL6; by sequence model)
- Clostridium beijerinckii (strain ATCC 51743 / NCIMB 8052) (Clostridium acetobutylicum): ydiU, Protein nucleotidyltransferase YdiU (A6LWD4; by sequence model)
- Clostridium botulinum (strain 657 / Type Ba4): ydiU, Protein nucleotidyltransferase YdiU (C3KTA3; by sequence model)
- Clostridium botulinum (strain ATCC 19397 / Type A): ydiU, Protein nucleotidyltransferase YdiU (A7FT79; by sequence model)
- Clostridium botulinum (strain Alaska E43 / Type E3): ydiU, Protein nucleotidyltransferase YdiU (B2V536; by sequence model)
- Clostridium botulinum (strain Eklund 17B / Type B): ydiU, Protein nucleotidyltransferase YdiU (B2TJM9; by sequence model)
- Clostridium botulinum (strain Hall / ATCC 3502 / NCTC 13319 / Type A): ydiU, Protein nucleotidyltransferase YdiU (A5I133; by sequence model)
- Clostridium botulinum (strain Kyoto / Type A2): ydiU, Protein nucleotidyltransferase YdiU (C1FKS1; by sequence model)
- Clostridium botulinum (strain Langeland / NCTC 10281 / Type F): ydiU, Protein nucleotidyltransferase YdiU (A7GCN5; by sequence model)
- Clostridium botulinum (strain Loch Maree / Type A3): ydiU, Protein nucleotidyltransferase YdiU (B1KZF5; by sequence model)
- Clostridium botulinum (strain Okra / Type B1): ydiU, Protein nucleotidyltransferase YdiU (B1IJ78; by sequence model)
- Clostridium perfringens (strain 13 / Type A): ydiU, Protein nucleotidyltransferase YdiU (Q06373; by sequence model)
- Clostridium perfringens (strain ATCC 13124 / DSM 756 / JCM 1290 / NCIMB 6125 / NCTC 8237 / Type A): ydiU, Protein nucleotidyltransferase YdiU (Q0TV32; by sequence model)
- Clostridium perfringens (strain SM101 / Type A): ydiU, Protein nucleotidyltransferase YdiU (Q0SWV5; by sequence model)
- Colwellia psychrerythraea (strain 34H / ATCC BAA-681) (Vibrio psychroerythus): ydiU, Protein nucleotidyltransferase YdiU (Q47WD4; by sequence model)
- Corynebacterium efficiens (strain DSM 44549 / YS-314 / AJ 12310 / JCM 11189 / NBRC 100395): ydiU, Protein nucleotidyltransferase YdiU (Q8FP92; by sequence model)
- Corynebacterium glutamicum (strain ATCC 13032 / DSM 20300 / JCM 1318 / BCRC 11384 / CCUG 27702 / LMG 3730 / NBRC 12168 / NCIMB 10025 / NRRL B-2784 / 534): ydiU, Protein nucleotidyltransferase YdiU (Q8NP26; by sequence model)
- Corynebacterium glutamicum (strain R): ydiU, Protein nucleotidyltransferase YdiU (A4QF06; by sequence model)
- Cronobacter sakazakii (strain ATCC BAA-894) (Enterobacter sakazakii): ydiU, Protein nucleotidyltransferase YdiU (A7MNZ6; by sequence model)
- Cupriavidus metallidurans (strain ATCC 43123 / DSM 2839 / NBRC 102507 / CH34) (Ralstonia metallidurans): ydiU, Protein nucleotidyltransferase YdiU (Q1LM83; by sequence model)
- Cupriavidus pinatubonensis (strain JMP 134 / LMG 1197) (Cupriavidus necator (strain JMP 134)): ydiU, Protein nucleotidyltransferase YdiU (Q472B7; by sequence model)
- Cytophaga hutchinsonii (strain ATCC 33406 / DSM 1761 / CIP 103989 / NBRC 15051 / NCIMB 9469 / D465): ydiU, Protein nucleotidyltransferase YdiU (Q11T54; by sequence model)
- Dechloromonas aromatica (strain RCB): ydiU, Protein nucleotidyltransferase YdiU (Q478G7; by sequence model)
- Desulfotalea psychrophila (strain LSv54 / DSM 12343): ydiU, Protein nucleotidyltransferase YdiU (Q6AIT0; by sequence model)
- Dinoroseobacter shibae (strain DSM 16493 / NCIMB 14021 / DFL 12): ydiU, Protein nucleotidyltransferase YdiU (A8LHV2; by sequence model)
- Ectopseudomonas mendocina (strain ymp) (Pseudomonas mendocina): ydiU, Protein nucleotidyltransferase YdiU (A4XPR2; by sequence model)
- Enterobacter sp. (strain 638): ydiU, Protein nucleotidyltransferase YdiU (A4W9N5; by sequence model)
- Erwinia tasmaniensis (strain DSM 17950 / CFBP 7177 / CIP 109463 / NCPPB 4357 / Et1/99): ydiU, Protein nucleotidyltransferase YdiU (B2VEL5; by sequence model)
- Escherichia coli (strain 55989 / EAEC): ydiU, Protein nucleotidyltransferase YdiU (B7L6H9; by sequence model)
- Escherichia coli (strain ATCC 8739 / DSM 1576 / NBRC 3972 / NCIMB 8545 / WDCM 00012 / Crooks): ydiU, Protein nucleotidyltransferase YdiU (B1IQ50; by sequence model)
- Escherichia coli (strain K12 / DH10B): ydiU, Protein nucleotidyltransferase YdiU (B1XG13; by sequence model)
- Escherichia coli (strain K12 / MC4100 / BW2952): ydiU, Protein nucleotidyltransferase YdiU (C4ZYG8; by sequence model)
- Escherichia coli (strain SE11): ydiU, Protein nucleotidyltransferase YdiU (B6I8R1; by sequence model)
- Escherichia coli (strain SMS-3-5 / SECEC): ydiU, Protein nucleotidyltransferase YdiU (B1LE24; by sequence model)
- Escherichia coli (strain UTI89 / UPEC): ydiU, Protein nucleotidyltransferase YdiU (Q1RB89; by sequence model)
- Escherichia coli O127:H6 (strain E2348/69 / EPEC): ydiU, Protein nucleotidyltransferase YdiU (B7US45; by sequence model)
- Escherichia coli O139:H28 (strain E24377A / ETEC): ydiU, Protein nucleotidyltransferase YdiU (A7ZMH3; by sequence model)
- Escherichia coli O157:H7: ydiU, Protein nucleotidyltransferase YdiU (Q8X5W3; by sequence model)
- Escherichia coli O157:H7 (strain EC4115 / EHEC): ydiU, Protein nucleotidyltransferase YdiU (B5YPZ4; by sequence model)
- Escherichia coli O17:K52:H18 (strain UMN026 / ExPEC): ydiU, Protein nucleotidyltransferase YdiU (B7N544; by sequence model)
- Escherichia coli O1:K1 / APEC: ydiU, Protein nucleotidyltransferase YdiU (A1ABP2; by sequence model)
- Escherichia coli O45:K1 (strain S88 / ExPEC): ydiU, Protein nucleotidyltransferase YdiU (B7MAR7; by sequence model)
- Escherichia coli O6:H1 (strain CFT073 / ATCC 700928 / UPEC): ydiU, Protein nucleotidyltransferase YdiU (Q8FH30; by sequence model)
- Escherichia coli O6:K15:H31 (strain 536 / UPEC): ydiU, Protein nucleotidyltransferase YdiU (Q0THC2; by sequence model)
- Escherichia coli O7:K1 (strain IAI39 / ExPEC): ydiU, Protein nucleotidyltransferase YdiU (B7NTS5; by sequence model)
- Escherichia coli O81 (strain ED1a): ydiU, Protein nucleotidyltransferase YdiU (B7MVI5; by sequence model)
- Escherichia coli O9:H4 (strain HS): ydiU, Protein nucleotidyltransferase YdiU (A8A0P8; by sequence model)
- Escherichia fergusonii (strain ATCC 35469 / DSM 13698 / CCUG 18766 / IAM 14443 / JCM 21226 / LMG 7866 / NBRC 102419 / NCTC 12128 / CDC 0568-73): ydiU, Protein nucleotidyltransferase YdiU (B7LQ82; by sequence model)
- Exiguobacterium sp. (strain ATCC BAA-1283 / AT1b): ydiU, Protein nucleotidyltransferase YdiU (C4L4K4; by sequence model)
- Flavobacterium johnsoniae (strain ATCC 17061 / DSM 2064 / JCM 8514 / BCRC 14874 / CCUG 350202 / NBRC 14942 / NCIMB 11054 / UW101) (Cytophaga johnsonae): ydiU, Protein nucleotidyltransferase YdiU (A5FG48; by sequence model)
- Gemmatimonas aurantiaca (strain DSM 14586 / JCM 11422 / NBRC 100505 / T-27): ydiU, Protein nucleotidyltransferase YdiU (C1AED7; by sequence model)
- Geobacillus kaustophilus (strain HTA426): ydiU, Protein nucleotidyltransferase YdiU (Q5L2V9; by sequence model)
- Gloeobacter violaceus (strain ATCC 29082 / PCC 7421): ydiU, Protein nucleotidyltransferase YdiU (Q7NN18; by sequence model)
- Hahella chejuensis (strain KCTC 2396): ydiU, Protein nucleotidyltransferase YdiU (Q2SAE6; by sequence model)
- Halalkalibacterium halodurans (strain ATCC BAA-125 / DSM 18197 / FERM 7344 / JCM 9153 / C-125) (Bacillus halodurans): ydiU, Protein nucleotidyltransferase YdiU (Q9K5Z6; by sequence model)
- Herminiimonas arsenicoxydans: ydiU, Protein nucleotidyltransferase YdiU (A4G5V4; by sequence model)
- Hydrogenovibrio crunogenus (strain DSM 25203 / XCL-2) (Thiomicrospira crunogena): ydiU, Protein nucleotidyltransferase YdiU (Q31E14; by sequence model)
- Jannaschia sp. (strain CCS1): ydiU, Protein nucleotidyltransferase YdiU (Q28RE3; by sequence model)
- Klebsiella pneumoniae subsp. pneumoniae (strain ATCC 700721 / MGH 78578): ydiU, Protein nucleotidyltransferase YdiU (A6TAH1; by sequence model)
- Klebsiella variicola (strain 342) (Klebsiella pneumoniae): ydiU, Protein nucleotidyltransferase YdiU (B5XQE2; by sequence model)
- Lachnoclostridium phytofermentans (strain ATCC 700394 / DSM 18823 / ISDg) (Clostridium phytofermentans): ydiU, Protein nucleotidyltransferase YdiU (A9KM34; by sequence model)
- Maridesulfovibrio salexigens (strain ATCC 14822 / DSM 2638 / NCIMB 8403 / VKM B-1763) (Desulfovibrio salexigens): ydiU, Protein nucleotidyltransferase YdiU (C6C1K6; by sequence model)
- Marinomonas sp. (strain MWYL1): ydiU, Protein nucleotidyltransferase YdiU (A6VX63; by sequence model)
- Methylobacillus flagellatus (strain ATCC 51484 / DSM 6875 / VKM B-1610 / KT): ydiU, Protein nucleotidyltransferase YdiU (Q1H0D2; by sequence model)
- Methylococcus capsulatus (strain ATCC 33009 / NCIMB 11132 / Bath): ydiU, Protein nucleotidyltransferase YdiU (Q60B95; by sequence model)
- Methylorubrum extorquens (strain CM4 / NCIMB 13688) (Methylobacterium extorquens): ydiU, Protein nucleotidyltransferase YdiU (B7KWN1; by sequence model)
- Methylorubrum extorquens (strain PA1) (Methylobacterium extorquens): ydiU, Protein nucleotidyltransferase YdiU (A9W9J2; by sequence model)
- Methylorubrum populi (strain ATCC BAA-705 / NCIMB 13946 / BJ001) (Methylobacterium populi): ydiU, Protein nucleotidyltransferase YdiU (B1ZBT6; by sequence model)
- Moritella marina (Vibrio marinus): ydiU, Protein nucleotidyltransferase YdiU (Q9RA11; by sequence model)
- Mycobacterium sp. (strain JLS): ydiU, Protein nucleotidyltransferase YdiU (A3Q868; by sequence model)
- Mycobacterium sp. (strain KMS): ydiU, Protein nucleotidyltransferase YdiU (A1UNS0; by sequence model)
- Mycobacterium sp. (strain MCS): ydiU, Protein nucleotidyltransferase YdiU (Q1B1D0; by sequence model)
- Mycolicibacterium paratuberculosis (strain ATCC BAA-968 / K-10) (Mycobacterium paratuberculosis): ydiU, Protein nucleotidyltransferase YdiU (Q73V62; by sequence model)
- Mycolicibacterium smegmatis (strain ATCC 700084 / mc(2)155) (Mycobacterium smegmatis): ydiU, Protein nucleotidyltransferase YdiU (A0QV47; by sequence model)
- Myxococcus xanthus (strain DK1622): ydiU, Protein nucleotidyltransferase YdiU (Q1DDZ9; by sequence model)
- Nitrobacter hamburgensis (strain DSM 10229 / NCIMB 13809 / X14): ydiU, Protein nucleotidyltransferase YdiU (Q1QJ74; by sequence model)
- Nitrobacter winogradskyi (strain ATCC 25391 / DSM 10237 / CIP 104748 / NCIMB 11846 / Nb-255): ydiU, Protein nucleotidyltransferase YdiU (Q3SU34; by sequence model)
- Nitrosococcus oceani (strain ATCC 19707 / BCRC 17464 / JCM 30415 / NCIMB 11848 / C-107): ydiU, Protein nucleotidyltransferase YdiU (Q3JD89; by sequence model)
- Nitrosospira multiformis (strain ATCC 25196 / NCIMB 11849 / C 71): ydiU, Protein nucleotidyltransferase YdiU (Q2Y8V8; by sequence model)
- Nostoc punctiforme (strain ATCC 29133 / PCC 73102): ydiU, Protein nucleotidyltransferase YdiU (B2J918; by sequence model)
- Nostoc sp. (strain PCC 7120 / SAG 25.82 / UTEX 2576): ydiU, Protein nucleotidyltransferase YdiU (Q8YT50; by sequence model)
- Paenarthrobacter aurescens (strain TC1): ydiU, Protein nucleotidyltransferase YdiU (A1R9J0; by sequence model)
- Paraburkholderia phytofirmans (strain DSM 17436 / LMG 22146 / PsJN) (Burkholderia phytofirmans): ydiU, Protein nucleotidyltransferase YdiU (B2T421; by sequence model)
- Paraburkholderia xenovorans (strain LB400): ydiU, Protein nucleotidyltransferase YdiU (Q13YZ6; by sequence model)
- Pectobacterium atrosepticum (strain SCRI 1043 / ATCC BAA-672) (Erwinia carotovora subsp. atroseptica): ydiU, Protein nucleotidyltransferase YdiU (Q6D646; by sequence model)
- Pectobacterium carotovorum subsp. carotovorum (strain PC1): ydiU, Protein nucleotidyltransferase YdiU (C6DKP3; by sequence model)
- Pelagibacter ubique (strain HTCC1062): ydiU, Protein nucleotidyltransferase YdiU (Q4FMU2; by sequence model)
- Photobacterium profundum (strain SS9): ydiU, Protein nucleotidyltransferase YdiU (Q6LQK3; by sequence model)
- Polaromonas sp. (strain JS666 / ATCC BAA-500): ydiU, Protein nucleotidyltransferase YdiU (Q12AE5; by sequence model)
- Pseudarthrobacter chlorophenolicus (strain ATCC 700700 / DSM 12829 / CIP 107037 / JCM 12360 / KCTC 9906 / NCIMB 13794 / A6) (Arthrobacter chlorophenolicus): ydiU, Protein nucleotidyltransferase YdiU (B8H9H0; by sequence model)
- Pseudoalteromonas atlantica (strain T6c / ATCC BAA-1087): ydiU, Protein nucleotidyltransferase YdiU (Q15NS9; by sequence model)
- Pseudoalteromonas translucida (strain TAC 125): ydiU, Protein nucleotidyltransferase YdiU (Q3IJ32; by sequence model)
- Pseudomonas aeruginosa (strain ATCC 15692 / DSM 22644 / CIP 104116 / JCM 14847 / LMG 12228 / 1C / PRS 101 / PAO1): ydiU, Protein nucleotidyltransferase YdiU (Q9HUE6; by sequence model)
- Pseudomonas aeruginosa (strain LESB58): ydiU, Protein nucleotidyltransferase YdiU (B7V3B6; by sequence model)
- Pseudomonas aeruginosa (strain UCBPP-PA14): ydiU, Protein nucleotidyltransferase YdiU (Q02EZ4; by sequence model)
- Pseudomonas entomophila (strain DSM 28517 / CCUG 61470 / CECT 7985 / L48): ydiU, Protein nucleotidyltransferase YdiU (Q1IG73; by sequence model)
- Pseudomonas fluorescens (strain ATCC BAA-477 / NRRL B-23932 / Pf-5): ydiU, Protein nucleotidyltransferase YdiU (Q4KJF3; by sequence model)
- Pseudomonas fluorescens (strain Pf0-1): ydiU, Protein nucleotidyltransferase YdiU (Q3KJ68; by sequence model)
- Pseudomonas fluorescens (strain SBW25): ydiU, Protein nucleotidyltransferase YdiU (C3KBV5; by sequence model)
- Pseudomonas paraeruginosa (strain DSM 24068 / PA7) (Pseudomonas aeruginosa (strain PA7)): ydiU, Protein nucleotidyltransferase YdiU (A6VDE4; by sequence model)
- Pseudomonas putida (strain ATCC 47054 / DSM 6125 / CFBP 8728 / NCIMB 11950 / KT2440): ydiU, Protein nucleotidyltransferase YdiU (Q88CW2; by sequence model)
- Pseudomonas putida (strain ATCC 700007 / DSM 6899 / JCM 31910 / BCRC 17059 / LMG 24140 / F1): ydiU, Protein nucleotidyltransferase YdiU (A5WAA1; by sequence model)
- Pseudomonas putida (strain GB-1): ydiU, Protein nucleotidyltransferase YdiU (B0KN22; by sequence model)
- Pseudomonas putida (strain W619): ydiU, Protein nucleotidyltransferase YdiU (B1J2K5; by sequence model)
- Pseudomonas savastanoi pv. phaseolicola (strain 1448A / Race 6) (Pseudomonas syringae pv. phaseolicola (strain 1448A / Race 6)): ydiU, Protein nucleotidyltransferase YdiU (Q48P81; by sequence model)
- Pseudomonas syringae pv. syringae (strain B728a): ydiU, Protein nucleotidyltransferase YdiU (Q4ZZ58; by sequence model)
- Pseudomonas syringae pv. tomato (strain ATCC BAA-871 / DC3000): ydiU, Protein nucleotidyltransferase YdiU (Q87VB1; by sequence model)
- Ralstonia nicotianae (strain ATCC BAA-1114 / GMI1000) (Ralstonia solanacearum): ydiU, Protein nucleotidyltransferase YdiU (Q8XYL0; by sequence model)
- Rhizobium etli (strain ATCC 51251 / DSM 11541 / JCM 21823 / NBRC 15573 / CFN 42): ydiU, Protein nucleotidyltransferase YdiU (Q2KAV8; by sequence model)
- Rhizobium etli (strain CIAT 652): ydiU, Protein nucleotidyltransferase YdiU (B3PTN1; by sequence model)
- Rhizobium johnstonii (strain DSM 114642 / LMG 32736 / 3841) (Rhizobium leguminosarum bv. viciae): ydiU, Protein nucleotidyltransferase YdiU (Q1MJK8; by sequence model)
- Rhizobium leguminosarum bv. trifolii (strain WSM2304): ydiU, Protein nucleotidyltransferase YdiU (B5ZUP2; by sequence model)
- Rhizobium meliloti (strain 1021) (Ensifer meliloti) (Sinorhizobium meliloti): ydiU, Protein nucleotidyltransferase YdiU (Q92RB2; by sequence model)
- Rhizobium rhizogenes (strain K84 / ATCC BAA-868) (Agrobacterium radiobacter): ydiU, Protein nucleotidyltransferase YdiU (B9JBH4; by sequence model)
- Rhodococcus jostii (strain RHA1): ydiU, Protein nucleotidyltransferase YdiU (Q0SJ74; by sequence model)
- Rhodopirellula baltica (strain DSM 10527 / NCIMB 13988 / SH1): ydiU, Protein nucleotidyltransferase YdiU (Q7UKT5; by sequence model)
- Rhodopseudomonas palustris (strain ATCC BAA-98 / CGA009): ydiU, Protein nucleotidyltransferase YdiU (Q6N5D5; by sequence model)
- Rhodopseudomonas palustris (strain BisB18): ydiU, Protein nucleotidyltransferase YdiU (Q215P8; by sequence model)
- Rhodopseudomonas palustris (strain BisB5): ydiU, Protein nucleotidyltransferase YdiU (Q135R4; by sequence model)
- Rhodopseudomonas palustris (strain HaA2): ydiU, Protein nucleotidyltransferase YdiU (Q2IX60; by sequence model)
- Rhodopseudomonas palustris (strain TIE-1): ydiU, Protein nucleotidyltransferase YdiU (B3Q9Q2; by sequence model)
- Roseobacter denitrificans (strain ATCC 33942 / OCh 114) (Erythrobacter sp. (strain OCh 114)) (Roseobacter denitrificans): ydiU, Protein nucleotidyltransferase YdiU (Q164E9; by sequence model)
- Ruegeria pomeroyi (strain ATCC 700808 / DSM 15171 / DSS-3) (Silicibacter pomeroyi): ydiU, Protein nucleotidyltransferase YdiU (Q5LQK9; by sequence model)
- Ruegeria sp. (strain TM1040) (Silicibacter sp.): ydiU, Protein nucleotidyltransferase YdiU (Q1GI57; by sequence model)
- Saccharophagus degradans (strain 2-40 / ATCC 43961 / DSM 17024): ydiU, Protein nucleotidyltransferase YdiU (Q21HQ5; by sequence model)
- Salmonella agona (strain SL483): ydiU, Protein nucleotidyltransferase YdiU (B5F7F0; by sequence model)
- Salmonella arizonae (strain ATCC BAA-731 / CDC346-86 / RSK2980): ydiU, Protein nucleotidyltransferase YdiU (A9MEQ9; by sequence model)
- Salmonella choleraesuis (strain SC-B67): ydiU, Protein nucleotidyltransferase YdiU (Q57PU1; by sequence model)
- Salmonella dublin (strain CT_02021853): ydiU, Protein nucleotidyltransferase YdiU (B5FJ96; by sequence model)
- Salmonella enteritidis PT4 (strain P125109): ydiU, Protein nucleotidyltransferase YdiU (B5QVV6; by sequence model)
- Salmonella heidelberg (strain SL476): ydiU, Protein nucleotidyltransferase YdiU (B4TGI2; by sequence model)
- Salmonella newport (strain SL254): ydiU, Protein nucleotidyltransferase YdiU (B4T4P0; by sequence model)
- Salmonella paratyphi A (strain AKU_12601): ydiU, Protein nucleotidyltransferase YdiU (B5BA30; by sequence model)
- Salmonella paratyphi A (strain ATCC 9150 / SARB42): ydiU, Protein nucleotidyltransferase YdiU (Q5PH84; by sequence model)
- Salmonella paratyphi B (strain ATCC BAA-1250 / SPB7): ydiU, Protein nucleotidyltransferase YdiU (A9N229; by sequence model)
- Salmonella paratyphi C (strain RKS4594): ydiU, Protein nucleotidyltransferase YdiU (C0Q635; by sequence model)
- Salmonella schwarzengrund (strain CVM19633): ydiU, Protein nucleotidyltransferase YdiU (B4TUG2; by sequence model)
- Salmonella typhi: ydiU, Protein nucleotidyltransferase YdiU (Q8Z6I8; by sequence model)
- Shewanella baltica (strain OS155 / ATCC BAA-1091): ydiU, Protein nucleotidyltransferase YdiU (A3D9W6; by sequence model)
- Shewanella baltica (strain OS185): ydiU, Protein nucleotidyltransferase YdiU (A6WTL7; by sequence model)
- Shewanella baltica (strain OS195): ydiU, Protein nucleotidyltransferase YdiU (A9L650; by sequence model)
- Shewanella baltica (strain OS223): ydiU, Protein nucleotidyltransferase YdiU (B8E8D7; by sequence model)
- Shewanella denitrificans (strain OS217 / ATCC BAA-1090 / DSM 15013): ydiU, Protein nucleotidyltransferase YdiU (Q12JH7; by sequence model)
- Shewanella frigidimarina (strain NCIMB 400): ydiU, Protein nucleotidyltransferase YdiU (Q088P6; by sequence model)
- Shewanella halifaxensis (strain HAW-EB4): ydiU, Protein nucleotidyltransferase YdiU (B0TKD7; by sequence model)
- Shewanella loihica (strain ATCC BAA-1088 / PV-4): ydiU, Protein nucleotidyltransferase YdiU (A3Q9I6; by sequence model)
- Shewanella oneidensis (strain ATCC 700550 / JCM 31522 / CIP 106686 / LMG 19005 / NCIMB 14063 / MR-1): ydiU, Protein nucleotidyltransferase YdiU (Q8EJX6; by sequence model)
- Shewanella pealeana (strain ATCC 700345 / ANG-SQ1): ydiU, Protein nucleotidyltransferase YdiU (A8GZ99; by sequence model)
- Shewanella putrefaciens (strain CN-32 / ATCC BAA-453): ydiU, Protein nucleotidyltransferase YdiU (A4YBN4; by sequence model)
- Shewanella sp. (strain ANA-3): ydiU, Protein nucleotidyltransferase YdiU (A0L1Z0; by sequence model)
- Shewanella sp. (strain MR-4): ydiU, Protein nucleotidyltransferase YdiU (Q0HE08; by sequence model)
- Shewanella sp. (strain MR-7): ydiU, Protein nucleotidyltransferase YdiU (Q0I001; by sequence model)
- Shewanella sp. (strain W3-18-1): ydiU, Protein nucleotidyltransferase YdiU (A1RPL0; by sequence model)
- Shigella boydii serotype 18 (strain CDC 3083-94 / BS512): ydiU, Protein nucleotidyltransferase YdiU (B2U355; by sequence model)
- Shigella boydii serotype 4 (strain Sb227): ydiU, Protein nucleotidyltransferase YdiU (Q321G3; by sequence model)
- Shigella flexneri: ydiU, Protein nucleotidyltransferase YdiU (Q83L33; by sequence model)
- Shigella sonnei (strain Ss046): ydiU, Protein nucleotidyltransferase YdiU (Q3Z253; by sequence model)
- Shouchella clausii (strain KSM-K16) (Alkalihalobacillus clausii): ydiU, Protein nucleotidyltransferase YdiU (Q5WIY8; by sequence model)
- Sphingopyxis alaskensis (strain DSM 13593 / LMG 18877 / RB2256) (Sphingomonas alaskensis): ydiU, Protein nucleotidyltransferase YdiU (Q1GSU5; by sequence model)
- Stutzerimonas stutzeri (strain A1501) (Pseudomonas stutzeri): ydiU, Protein nucleotidyltransferase YdiU (A4VRA3; by sequence model)
- Synechococcus elongatus (strain ATCC 33912 / PCC 7942 / FACHB-805) (Anacystis nidulans R2): ydiU, Protein nucleotidyltransferase YdiU (Q8KPU0; by sequence model)
- Synechococcus sp. (strain ATCC 27144 / PCC 6301 / SAUG 1402/1) (Anacystis nidulans): ydiU, Protein nucleotidyltransferase YdiU (Q5N636; by sequence model)
- Synechocystis sp. (strain ATCC 27184 / PCC 6803 / Kazusa): ydiU, Protein nucleotidyltransferase YdiU (P73436; by sequence model)
- Syntrophotalea carbinolica (strain DSM 2380 / NBRC 103641 / GraBd1) (Pelobacter carbinolicus): ydiU, Protein nucleotidyltransferase YdiU (Q3A7T7; by sequence model)
- Teredinibacter turnerae (strain ATCC 39867 / T7901): ydiU, Protein nucleotidyltransferase YdiU (C5BUK5; by sequence model)
- Thermosynechococcus vestitus (strain NIES-2133 / IAM M-273 / BP-1): ydiU, Protein nucleotidyltransferase YdiU (Q8DIF6; by sequence model)
- Thioalkalivibrio sulfidiphilus (strain HL-EbGR7): ydiU, Protein nucleotidyltransferase YdiU (B8GQ83; by sequence model)
- Thiobacillus denitrificans (strain ATCC 25259 / T1): ydiU, Protein nucleotidyltransferase YdiU (Q3SEY2; by sequence model)
- Tolumonas auensis (strain DSM 9187 / NBRC 110442 / TA 4): ydiU, Protein nucleotidyltransferase YdiU (C4LAV8; by sequence model)
- Trichodesmium erythraeum (strain IMS101): ydiU, Protein nucleotidyltransferase YdiU (Q115Q9; by sequence model)
- Trichormus variabilis (strain ATCC 29413 / PCC 7937) (Anabaena variabilis): ydiU, Protein nucleotidyltransferase YdiU (Q3MED4; by sequence model)
- Variovorax paradoxus (strain S110): ydiU, Protein nucleotidyltransferase YdiU (C5CNS8; by sequence model)
- Vibrio atlanticus (strain LGP32) (Vibrio splendidus (strain Mel32)): ydiU, Protein nucleotidyltransferase YdiU (B7VL54; by sequence model)
- Vibrio campbellii (strain ATCC BAA-1116): ydiU, Protein nucleotidyltransferase YdiU (A7MV92; by sequence model)
- Vibrio cholerae serotype O1 (strain ATCC 39315 / El Tor Inaba N16961): ydiU, Protein nucleotidyltransferase YdiU (Q9KQR7; by sequence model)
- Vibrio parahaemolyticus serotype O3:K6 (strain RIMD 2210633): ydiU, Protein nucleotidyltransferase YdiU (Q87R88; by sequence model)
- Vibrio vulnificus (strain CMCP6): ydiU, Protein nucleotidyltransferase YdiU (Q8DG12; by sequence model)
- Vibrio vulnificus (strain YJ016): ydiU, Protein nucleotidyltransferase YdiU (Q7MMI2; by sequence model)
- Xanthomonas campestris pv. campestris (strain 8004): ydiU, Protein nucleotidyltransferase YdiU (Q4UVM9; by sequence model)
- Xanthomonas campestris pv. campestris (strain ATCC 33913 / DSM 3586 / NCPPB 528 / LMG 568 / P 25): ydiU, Protein nucleotidyltransferase YdiU (Q8P8F8; by sequence model)
- Xanthomonas campestris pv. campestris (strain B100): ydiU, Protein nucleotidyltransferase YdiU (B0RS12; by sequence model)
- Xanthomonas citri pv. citri (strain 306): ydiU, Protein nucleotidyltransferase YdiU (Q8PJY5; by sequence model)
- Xanthomonas euvesicatoria pv. vesicatoria (strain 85-10) (Xanthomonas campestris pv. vesicatoria): ydiU, Protein nucleotidyltransferase YdiU (Q3BSE3; by sequence model)
- Xanthomonas oryzae pv. oryzae (strain KACC10331 / KXO85): ydiU, Protein nucleotidyltransferase YdiU (Q5GZ99; by sequence model)
- Xanthomonas oryzae pv. oryzae (strain MAFF 311018): ydiU, Protein nucleotidyltransferase YdiU (Q2P2A9; by sequence model)
- Xanthomonas oryzae pv. oryzae (strain PXO99A): ydiU, Protein nucleotidyltransferase YdiU (B2SHR2; by sequence model)
- Xylella fastidiosa (strain 9a5c): ydiU, Protein nucleotidyltransferase YdiU (Q9PA99; by sequence model)
- Xylella fastidiosa (strain Temecula1 / ATCC 700964): ydiU, Protein nucleotidyltransferase YdiU (Q87A39; by sequence model)
- Yersinia pestis (strain Pestoides F): ydiU, Protein nucleotidyltransferase YdiU (A4TIN1; by sequence model)
- Yersinia pseudotuberculosis serotype I (strain IP32953): ydiU, Protein nucleotidyltransferase YdiU (Q66A11; by sequence model)
- Yersinia pseudotuberculosis serotype IB (strain PB1/+): ydiU, Protein nucleotidyltransferase YdiU (B2K5K6; by sequence model)
- Yersinia pseudotuberculosis serotype O:1b (strain IP 31758): ydiU, Protein nucleotidyltransferase YdiU (A7FHI1; by sequence model)
- Yersinia pseudotuberculosis serotype O:3 (strain YPIII): ydiU, Protein nucleotidyltransferase YdiU (B1JJ37; by sequence model)

Literature: PMID:32966796, PMID:35532216

These participants make up RHEA:83891: L-histidyl-[protein] + UTP = N(tele)-(5'-uridylyl)-L-histidyl-[protein] + diphosphate
